AMP biosynthesis via de novo pathway in Xanthomonas campestris pv. campestris (strain 8004)

Class: Purine metabolism

Sub-pathway: AMP from IMP
Step 1 of 2: Adenylosuccinate synthetase, gene purA (XC_3193), UniProt Q4URT6, EC 6.3.4.4
  IMP + L-aspartate + GTP = N(6)-(1,2-dicarboxyethyl)-AMP + GDP + phosphate + 2 H(+) [RHEA:15753]
  Cofactors: Mg(2+)
  Location: Cytoplasm
  Function: Plays an important role in the de novo pathway of purine nucleotide biosynthesis. Catalyzes the first committed step in the biosynthesis of AMP from IMP.
  Evidence for the pathway: by sequence model
